A biochemical reaction

Equation:
Betaine aldehyde + Oxygen + H2O <=> Betaine + Hydrogen peroxide

Compounds:
- H2O (C00001, H2O)
- Oxygen (C00007, O2)
- Hydrogen peroxide (C00027, H2O2)
- Betaine aldehyde (C00576, C5H12NO)
- Betaine (C00719, C5H11NO2)

Substrate-product pairs:
- Betaine aldehyde / Betaine (RC00080)
- Oxygen / Hydrogen peroxide (RC02755)

Pathways:
- Glycine, serine and threonine metabolism (map00260)
- One carbon pool by folate (map00670)
- Metabolic pathways (map01100)

Modules:
- Betaine biosynthesis, choline => betaine (M00555)

The reaction described above: betaine aldehyde:oxygen oxidoreductase
KEGG reaction R08211

Enzymes:
- choline oxidase (EC 1.1.3.17)

Orthologs:
- choline oxidase (codA, K17755)

Comment:
- the second step of two-step reaction (see R08212, R01022+R08211)
- following after R01022

Cross-references:
- RHEA: 20372
